Type: protein
Organism: Homo sapiens

Curated causal relations that act on it:
- glycine (small molecule) up-regulates the activity of [this protein] by chemical activation.
  Evidence (PMID 18721822; Homo sapiens, retina, spinal cord, brain stem): The glycine receptor chloride channel (GlyR), a member of the pentameric Cys-loop ion channel receptor family, mediates inhibitory neurotransmission in the spinal cord, brainstem and retina.

Regulated entity: GLRA3
Identifier: O75311
Protein name: Glycine receptor subunit alpha-3